Reconstructing the regulatory circuit of cell fate determination in yeast mating response
Reconstructing the regulatory circuit of cell fate determination in yeast mating response. Bin Shao, et al. PLoS Comput Biol. 2017 Jul;13(7):e1005671. PMC5546706, F4

(A) Workflow of the reverse engineering process. A Boolean network model was used to deduce the constraints on the network interactions from the discrete time trajectory. After generating all possible networks, the minimal network constraint and prior knowledge about signal transduction were incorporated to select for minimal circuits responsible for the shmoo formation. (B) The resulting regulatory circuit. Solid and dashed edges are used to denote the canonical pheromone response pathway and novel regulations, respectively. Edges with bar-end, regulation of inhibition; edges with arrow-end, activation. The input of the network is the TFs activated by pheromone that can directly regulate gene expression, such as Ste12 and Tec1.

Text mining of the figure suggests these Homo sapiens genes: C6, C2, C3, C5, FAR1
